Pathway figure: GediNET for discovering gene associations across diseases using knowledge based machine learning approach
Paper: GediNET for discovering gene associations across diseases using knowledge based machine learning approach. Emma Qumsiyeh, et al. Sci Rep. 2022;12:19955. PMC9675776, F9
Possible Homo sapiens genes, matched automatically to the figure's text: NRP2, ALB, XDH, RICTOR, ACACA, BAX, MYC, TP53, ATM, PTEN, VEGFA, CHUK, UMPS, PLAU, EGF

Caption: Network visualization of the gene interaction for the cell signaling pathway with overlapping genes for the ten GEO datasets using the cytoscape tool.
